A biochemical reaction

Equation:
dCTP + H2O <=> dCMP + Diphosphate

Compounds:
- H2O (C00001, H2O)
- Diphosphate (C00013, H4P2O7)
- dCMP (C00239, C9H14N3O7P)
- dCTP (C00458, C9H16N3O13P3)

Substrate-product pairs:
- dCMP / dCTP (RC00002)

Pathways:
- Pyrimidine metabolism (map00240)
- Metabolic pathways (map01100)
- Nucleotide metabolism (map01232)

The reaction described above: dCTP nucleotidohydrolase
KEGG reaction R01668
Also called: deoxycytidine 5'-triphosphate diphosphohydrolase

Enzymes:
- dCTP diphosphatase (EC 3.6.1.12)
- (d)CTP diphosphatase (EC 3.6.1.65)

Orthologs:
- (d)CTP diphosphatase (nudG, K08320): E. coli nudG
- dCTP diphosphatase (DCTPP1, K16904): human DCTPP1; Arabidopsis AT3G25400

Cross-references:
- RHEA: 22639
